Organism: Homo sapiens

Steps in order:

(1) adenosine + H2O → ammonia + inosine
H2O + adenosine → ammonia + inosine
Takes place in: cytosol
Catalyst: tRNA-specific adenosine deaminase-like protein 3 (ADAT3) | Adenosine deaminase (ADA); inhibited by 2'-deoxycoformycin; inhibited by EHNA (EC 3.5.4.4)
The reaction catalyzed by the human enzyme is considered to be physiologically irreversible in the left to right direction (in (PMID 12381379) and in (PMID 6947796)). This has also been stated for the purified bovine (PMID 10704207) and recombinant murine (PMID 9622483) enzymes.
Where:
  EHNA = 3,4,5-triethoxy-N-(1H-1,2,4-triazol-5-yl)benzamide
References, PMID: 6947796, 12381379
Next: step 2

(2) inosine + phosphate ↔ alpha-D-ribose-1-phosphate + hypoxanthine
inosine + phosphate <=> hypoxanthine + alpha-D-ribose-1-phosphate
Takes place in: cytosol
Catalyst: PNP (EC 2.4.2.1)
This enzyme catalyzes cleavage of the glycosidic bond of purine ribonucleosides (and also of purine deoxyribonucleosides) in the presence of phosphate which acts as a second substrate, producing the purine base and alpha-D-ribose-1-phosphate. This phosphorolysis is reversible with the natural substrates of the enzyme (reviewed in (PMID 11337031)). Unlike the prokaryotic enzyme, adenosine is not a natural substrate for mammalian purine nucleoside phosphorylase (in (PMID 12180982)). xanthosine has been shown to be a substrate for phosphorolysis by mammalian purine nucleoside phosphorylase, but it had a higher Km than guanosine at the pHs tested (PMID 12180982) and reviewed in (PMID 15218545).
Where:
  PNP = complex of 2 purine nucleoside phosphorylase subunit (PNP)
References, PMID: 114517
Next: step 6

(3) xanthosine + phosphate → alpha-D-ribose-1-phosphate + xanthine
xanthosine + phosphate <=> xanthine + alpha-D-ribose-1-phosphate
Takes place in: cytosol
Catalyst: PNP (EC 2.4.2.1)
At pH 5.7 the Km for xanthosine was 508 μM and at pH 6.5 the Km for xanthosine was 1600 μM. These values are significantly higher than the Km for guanosine of 91 μM at pH 5.7 and the Km for guanosine of 14 μM at pH 6.5 (PMID 12180982).
References, PMID: 12180982
Next: step 6

(4) adenosine + phosphate ↔ alpha-D-ribose-1-phosphate + adenine
phosphate + adenosine <=> adenine + alpha-D-ribose-1-phosphate
Takes place in: cytosol
EC 2.4.2.1
Next: step 6

(5) guanosine + phosphate ↔ alpha-D-ribose-1-phosphate + guanine
guanosine + phosphate <=> guanine + alpha-D-ribose-1-phosphate
Takes place in: cytosol
Catalyst: PNP (EC 2.4.2.1)
This enzyme catalyzes cleavage of the glycosidic bond of purine ribonucleosides (and also of purine deoxyribonucleosides) in the presence of phosphate which acts as a second substrate, producing the purine base and alpha-D-ribose-1-phosphate. This phosphorolysis is reversible with the natural substrates of the enzyme (reviewed in (PMID 11337031)). Unlike the prokaryotic enzyme, adenosine is not a natural substrate for mammalian purine nucleoside phosphorylase (in (PMID 12180982)). xanthosine has been shown to be a substrate for phosphorolysis by mammalian purine nucleoside phosphorylase, but it had a higher Km than guanosine at the pHs tested (PMID 12180982) and reviewed in (PMID 15218545).
References, PMID: 114517
Next: step 6

(6) alpha-D-ribose-1-phosphate → D-ribose 5-phosphate
alpha-D-ribose-1-phosphate → D-ribose 5-phosphate
Takes place in: cytosol
EC 5.4.2.7

Participating genes (3): ADA, ADAT3, PNP

Name of the pathway: purine ribonucleosides degradation to ribose-1-phosphate
HumanCyc (Pathway Commons 12) PWY0-1296